MNXR176662: oligosaccharide transferase to O-glycosylate proteins

Reaction: di-trans,octa-cis-undecaprenyl diphosphate + 2 H(+) + a 3-O-[beta-D-galactosyl-(1->4)-alpha-D-galactosyl-(1->3)-N,N'-diacetyl-beta-D-bacillosaminyl]-(Ser)-[protein] = Protein-L-serines + beta-D-galactosyl-(1->4)-alpha-D-galactosyl-(1->3)-N,N'-diacetyl-alpha-D-bacillosaminyl-diphospho-di-trans,octa-cis-undecaprenol
Mass and charge balanced.
EC numbers: 2.4.1.-

The same reaction in each source database:
- ModelSEED rxn23576 (oligosaccharide transferase to O-glycosylate proteins; RXN-13317.c; a [protein]-O-trisaccharide-L-serine synthase): (galactosaminyl)2-N,N'-diacetylbacillosaminyl-alpha1-diphospho-di-trans,octa-cis-undecaprenol + Protein-L-serines = Bactoprenyl diphosphate + Protein-trisaccharide-L-ser
